Curated chemical-gene interactions, Comparative Toxicogenomics Database
Organism: Canis lupus familiaris

The compound results in decreased activity of protein:
- DHRS4 (PMID 17827741)

Compound: 3-oxocholan-24-oic acid (MeSH C046230)
